Organism: Homo sapiens

Regulation collected from pathway and interaction resources:
FOXP3 (Forkhead box protein P3) regulates transcription of [this gene product] [HTRIdb; PMID 20554955]

Intercellular roles and location: cell surface, extracellular, intracellular, plasma membrane, plasma membrane transmembrane, receptor, transmembrane

Target: GPR68
Identifier: Q15743
Protein name: G protein-coupled receptor 68